MAPK1
Xenopus laevis, iPTMnet

Note: the organism is that of the substrates

Substrates (phosphorylation sites) (2):
- birc7.S (baculoviral IAP repeat containing 7 S homeolog): S235 (UniProt); S251 (UniProt); S254 (UniProt); PMID 17008917
- dusp1.L (dual specificity phosphatase 1 L homeolog): T168 (UniProt); PMID 11854404
